Compound: Dolichal
KEGG compound C22975

Properties
- Formula: C20H34O(C5H8)n

Reactions
- Dolichol + NADP+ <=> Dolichal + NADPH + H+ (R13403, EC 1.1.1.441)
- Dolichal + NADP+ <=> ditrans,polycis-Polyprenal + NADPH + H+ (R13444, EC 1.3.1.94)

Pathways
- N-Glycan biosynthesis (map00510)
- Metabolic pathways (map01100)

Comment
- Generic compound in reaction hierarchy

Cross-references
- PubChem: 505028083
